EC 1.2.1.61: 4-hydroxymuconic-semialdehyde dehydrogenase

Reaction catalysed:
- cis,trans-4-hydroxymuconate semialdehyde + NAD(+) + H2O = maleylacetate + NADH + 2 H(+)
Comments:
- Involved in the 4-nitrophenol degradation pathway.
Class: Oxidoreductases (EC 1.-.-.-) > Acting on the aldehyde or oxo group of donors (EC 1.2.-.-) > With NAD(+) or NADP(+) as acceptor (EC 1.2.1.-)
Rhea reactions: cis,trans-4-hydroxymuconate semialdehyde + NAD(+) + H2O = maleylacetate + NADH + 2 H(+) (RHEA:22420)
